SBML model, repository wikipathways/sr24-curation: Sterol regulatory element-binding proteins (SREBP) signaling
Converted automatically from a diagram. The converter did not recognize some arrows, so a reaction below may stand for an inhibition or another kind of link.

Publication: PMID 23516131

Cellular Process Sterol regulatory element-binding proteins (SREBPs) are membrane-bound proteins that act as transcription factors. They regulate lipid, especially cholesterol, biosynthesis and uptake at a transcriptional level to maintain cellular lipid homeostasis. In addition, SREBP appears to be involved in a variety of other cellular processes. This pathway of SREBP focuses on the regulation of lipid metabolism by SREBP. The data on which this pathway is based, is derived from a variety of in vitro and in vivo studies using different species, including mouse, rat, hamster and human. This pathway served as the basis for a review about SREBP that was published in Genes and Nutrition: [http://www.ncbi.nlm.nih.gov/pubmed/23516131 PubMed].
Proteins on this pathway have targeted assays available via the [https://assays.cancer.gov/available_assays?wp_id=WP1982 CPTAC Assay Portal].
[TRANSCRIPTION_TRANSLATION:id4ab9b60c] Interaction is not connected [STIMULATION:id6e8c35e8] Invalid interaction type. [MODIFICATION:idf0337d1d] Invalid interaction type. [STIMULATION:id6b4471ff] Invalid interaction type. [STIMULATION:idb40b5798] Invalid interaction type. [LINE:id7a0d8e51] Invalid interaction type. [LINE:e33e9] Invalid interaction type. [LINE:b84e5] Invalid interaction type. [STIMULATION:id16e66094] Invalid interaction type. [LINE:id6bfcac8e] Invalid interaction type. [LINE:idfcf18012] Invalid interaction type. [STIMULATION:id341eda1a] Invalid interaction type. [LINE:a64eb] Invalid interaction type. [STIMULATION:id3becc809] Invalid interaction type. [LINE:eaace] Invalid interaction type. [LINE:idb64035fa] Invalid interaction type. [LINE:id92c94eaf] Invalid interaction type. [LINE:id59369fb2] Invalid interaction type. [STIMULATION:id7051bf9d] Invalid interaction type. [LINE:id432c05c1] Invalid interaction type. [LINE:id76cbdd98] Invalid interaction type. [LINE:iddd5f4a25] Invalid interaction type. [STIMULATION:id90720e31] Invalid interaction type. [TRANSCRIPTION_TRANSLATION:cb9ac] Invalid interaction type. [LINE:id38324c84] Invalid interaction type. [STIMULATION:id8d590471] Invalid interaction type. [STIMULATION:id18e99419] Invalid interaction type as an input to reaction. [STIMULATION:id9693d7ff] Invalid interaction type as an input to reaction. [INHIBITION:id8a8565d5] Invalid interaction type as an input to reaction. [STIMULATION:id6b06d6e4] Invalid interaction type as an input to reaction. [INHIBITION:id58a6fa32] Invalid interaction type as an input to reaction. [INHIBITION:id2c3cf9ec] Invalid interaction type as an input to reaction. [STIMULATION:ida5921ba4] Invalid interaction type as an input to reaction. [STIMULATION:iddb1b9c63] Invalid interaction type as an input to reaction. [STIMULATION:id5c0cb21b] Invalid interaction type as an input to reaction. [Label:cfeef] Label cannot be part of reaction. Tranforming to Unknown [Label:d9356] Label cannot be part of reaction. Tranforming to Unknown [Label:dbd64] Label cannot be part of reaction. Tranforming to Unknown [Label:ee1fa] Label cannot be part of reaction. Tranforming to Unknown [Label:d705d] Label cannot be part of reaction. Tranforming to Unknown [Label:ec5e9] Label cannot be part of reaction. Tranforming to Unknown [Label:d7664] Label cannot be part of reaction. Tranforming to Unknown [Label:bc181] Label cannot be part of reaction. Tranforming to Unknown [Label:b6757] Label cannot be part of reaction. Tranforming to Unknown [Label:f3aa7] Label cannot be part of reaction. Tranforming to Unknown [Label:b0f09] Label cannot be part of reaction. Tranforming to Unknown [COPII coated vesicle:dedc1] Shape can not be part of reaction. Tranforming to Unknown [Lipoprotein metabolism:a9be0] Shape can not be part of reaction. Tranforming to Unknown [Lipogenic enzymes:b9bc1] Shape can not be part of reaction. Tranforming to Unknown [Cholesterogenic enzymes:a7b55] Shape can not be part of reaction. Tranforming to Unknown [HeterodimerAssociationReaction:idc8a242f] Reaction should contain at least 2 reactants. GraphId: idc8a242f [PositiveInfluenceReaction:idf0337d1d] Reaction should contain only one reactant and one product. [ReducedPhysicalStimulationReaction:idb40b5798] Reacion was marked as reversible but it cannot be reversible [HeterodimerAssociationReaction:idcf65d37] Reaction should contain at least 2 reactants. GraphId: idcf65d37 [HeterodimerAssociationReaction:id8a5cf7ed] Reaction should contain at least 2 reactants. GraphId: id8a5cf7ed [HeterodimerAssociationReaction:id15d89788] Reaction should contain at least 2 reactants. GraphId: id15d89788 [HeterodimerAssociationReaction:id6368955c] Reaction should contain at least 2 reactants. GraphId: id6368955c [HeterodimerAssociationReaction:id8e1f5e79] Reaction should contain at least 2 reactants. GraphId: id8e1f5e79 [HeterodimerAssociationReaction:idabf83eaa] Reaction should contain at least 2 reactants. GraphId: idabf83eaa [HeterodimerAssociationReaction:idd1b0017c] Reaction should contain at least 2 reactants. GraphId: idd1b0017c [HeterodimerAssociationReaction:idf20fd96d] Reaction should contain at least 2 reactants. GraphId: idf20fd96d [HeterodimerAssociationReaction:id1a728c5d] Reaction should contain at least 2 reactants. GraphId: id1a728c5d [HeterodimerAssociationReaction:id1e5c48e8] Reaction should contain at least 2 reactants. GraphId: id1e5c48e8 [UnknownTransitionReaction:id7a0d8e51] Self loops are not supported. Removing [UnknownTransitionReaction:iddd5f4a25] Self loops are not supported. Removing [UnknownTransitionReaction:id92c94eaf] Self loops are not supported. Removing [UnknownTransitionReaction:idfcf18012] Self loops are not supported. Removing [UnknownTransitionReaction:b84e5] Self loops are not supported. Removing [UnknownTransitionReaction:id38324c84] Self loops are not supported. Removing [UnknownTransitionReaction:idb64035fa] Self loops are not supported. Removing [UnknownTransitionReaction:a64eb] Self loops are not supported. Removing [UnknownTransitionReaction:id59369fb2] Self loops are not supported. Removing [UnknownTransitionReaction:eaace] Self loops are not supported. Removing [UnknownTransitionReaction:id432c05c1] Self loops are not supported. Removing [UnknownTransitionReaction:e33e9] Self loops are not supported. Removing

Compartments: ER (size 1); Golgi  (size 1); Nucleus (size 1); default (size 1)

Species
- YY1 [default]: symbol species_0; initial 0; Ensembl ENSG00000100811
- Glutamine [default]: symbol species_1; initial 0; HMDB HMDB0000641
- a0ec7 [default]: symbol species_2; initial 0
- Fatty acid 
synthesis [default]: symbol species_3; initial 0
- e3435 [Nucleus]: symbol species_4; initial 0
- a6b19 [ER]: symbol species_5; initial 0
- LPL [default]: symbol species_6; initial 0; Ensembl ENSG00000175445
- SIRT1 [default]: symbol species_7; initial 0; Ensembl ENSG00000096717
- SREBP2 [default]: symbol species_8; initial 0; Ensembl ENSG00000198911
- Oxysterols [ER]: symbol species_9; initial 0; CHEBI:53030
- INSIG1 [Nucleus]: symbol species_10; initial 0; Ensembl ENSG00000186480
- PI3K [default]: symbol species_11; initial 0; Ensembl ENSG00000121879
- SCD [default]: symbol species_12; initial 0; Ensembl ENSG00000099194
- AKT [default]: symbol species_13; initial 0; Ensembl ENSG00000142208
- SREBP2 [default]: symbol species_14; initial 0; Ensembl ENSG00000198911
- PRKAA1 [default]: symbol species_15; initial 0; Ensembl ENSG00000132356
- S2P [Golgi ]: symbol species_16; initial 0; Ensembl ENSG00000012174
- Gene [Nucleus]: symbol species_17; initial 0
- SREBF2 [default]: symbol species_18; initial 0; Ensembl ENSG00000198911
- COPII coated
 vesicle [default]: symbol species_19; initial 0
- PGC-1beta [default]: symbol species_20; initial 0; Ensembl ENSG00000155846
- ACLY [default]: symbol species_21; initial 0; Ensembl ENSG00000131473
- LDLR [default]: symbol species_22; initial 0; Ensembl ENSG00000130164
- Lipogenic enzymes [Nucleus]: symbol species_23; initial 0
- gp78 [default]: symbol species_24; initial 0; Ensembl ENSG00000159461
- SEC13 [default]: symbol species_25; initial 0; Ensembl ENSG00000157020
- nSREBP [default]: symbol species_26; initial 0; Ensembl ENSG00000072310
- CREB [default]: symbol species_27; initial 0; Ensembl ENSG00000118260
- LXR [Nucleus]: symbol species_28; initial 0; Ensembl ENSG00000131408
- DBI [default]: symbol species_29; initial 0; Ensembl ENSG00000155368
- PPARG [default]: symbol species_30; initial 0; Ensembl ENSG00000132170
- SREBP1a,-c [Nucleus]: symbol species_31; initial 0; Ensembl ENSG00000072310
- S1P [Golgi ]: symbol species_32; initial 0; Ensembl ENSG00000140943
- SCAP [default]: symbol species_33; initial 0; Ensembl ENSG00000114650
- SEC24C [default]: symbol species_34; initial 0; Ensembl ENSG00000176986
- e2b93 [default]: symbol species_35; initial 0
- SCAP [default]: symbol species_36; initial 0; Ensembl ENSG00000114650
- AMPK [default]: symbol species_37; initial 0
- SEC24D [default]: symbol species_38; initial 0; Ensembl ENSG00000150961
- SREBP2 [default]: symbol species_39; initial 0; Ensembl ENSG00000198911
- SEC23B [default]: symbol species_40; initial 0; Ensembl ENSG00000101310
- FASN [default]: symbol species_41; initial 0; Ensembl ENSG00000169710
- SAR1B [default]: symbol species_42; initial 0; Ensembl ENSG00000152700
- PRKAB1 [default]: symbol species_43; initial 0; Ensembl ENSG00000111725
- bff8c [ER]: symbol species_44; initial 0
- NFY [default]: symbol species_45; initial 0; Ensembl ENSG00000001167
- Cholesterogenic enzymes [default]: symbol species_46; initial 0
- SEC24B [default]: symbol species_47; initial 0; Ensembl ENSG00000138802
- b86f5 [Nucleus]: symbol species_48; initial 0
- SCAP [ER]: symbol species_49; initial 0; Ensembl ENSG00000114650
- RBP4 [Nucleus]: symbol species_50; initial 0; Ensembl ENSG00000138207
- ac64b [ER]: symbol species_51; initial 0
- Insulin [default]: symbol species_52; initial 0; UniProt P01308 INS
- nSREBP1a,-c [Nucleus]: symbol species_53; initial 0; Ensembl ENSG00000072310
- SRE [Nucleus]: symbol species_54; initial 0
- bcef5 [Nucleus]: symbol species_55; initial 0
- PRKAG2  [default]: symbol species_56; initial 0; Ensembl ENSG00000106617
- HMGCS [default]: symbol species_57; initial 0; Ensembl ENSG00000112972
- SREBP2 [default]: symbol species_58; initial 0; Ensembl ENSG00000198911
- MVD [default]: symbol species_59; initial 0; Ensembl ENSG00000167508
- Glucose [default]: symbol species_60; initial 0; HMDB HMDB0000122
- SCARB1 [default]: symbol species_61; initial 0; Ensembl ENSG00000073060
- LSS [default]: symbol species_62; initial 0; Ensembl ENSG00000160285
- PKA [default]: symbol species_63; initial 0; Ensembl ENSG00000072062
- PUFAs [default]: symbol species_64; initial 0; CHEBI:26208. Inhibition of SREBP1 processing
- SAR1B [default]: symbol species_65; initial 0; Ensembl ENSG00000152700
- SREBP2 [default]: symbol species_66; initial 0; Ensembl ENSG00000198911
- mTORC1 [default]: symbol species_67; initial 0; Ensembl ENSG00000198793
- GPA [default]: symbol species_68; initial 0; Ensembl ENSG00000119927
- species_69 [default]: initial 0
- ab072 [ER]: symbol species_70; initial 0
- SREBP1a,-c [default]: symbol species_71; initial 0; Ensembl ENSG00000072310
- SEC24C [default]: symbol species_72; initial 0; Ensembl ENSG00000176986
- PRKAB2 [default]: symbol species_73; initial 0; Ensembl ENSG00000131791
- SEC23B [default]: symbol species_74; initial 0; Ensembl ENSG00000101310
- SCAP [default]: symbol species_75; initial 0; Ensembl ENSG00000114650
- SEC31A [default]: symbol species_76; initial 0; Ensembl ENSG00000138674
- ATF6 [Nucleus]: symbol species_77; initial 0; Ensembl ENSG00000118217
- PRKAA2 [default]: symbol species_78; initial 0; Ensembl ENSG00000162409
- SEC31B [default]: symbol species_79; initial 0; Ensembl ENSG00000075826
- Cholesterol 
efflux [default]: symbol species_80; initial 0
- ACS [default]: symbol species_81; initial 0; Ensembl ENSG00000154930
- INSIG2 [default]: symbol species_82; initial 0; Ensembl ENSG00000125629
- FGF21 [Nucleus]: symbol species_83; initial 0; Ensembl ENSG00000105550
- FDFT [default]: symbol species_84; initial 0; Ensembl ENSG00000079459
- Cholesterol 
uptake [default]: symbol species_85; initial 0
- importin beta [default]: symbol species_86; initial 0; Ensembl ENSG00000108424
- miRNA33a [default]: symbol species_87; initial 0; mirbase MI0000091
- SEC24D [default]: symbol species_88; initial 0; Ensembl ENSG00000150961
- SEC31B [default]: symbol species_89; initial 0; Ensembl ENSG00000075826
- SEC23A [default]: symbol species_90; initial 0; Ensembl ENSG00000100934
- Fatty acid
degradation [default]: symbol species_91; initial 0
- CAMP [default]: symbol species_92; initial 0; Ensembl ENSG00000164047
- IDI [default]: symbol species_93; initial 0; Ensembl ENSG00000067064
- MDH [default]: symbol species_94; initial 0; Ensembl ENSG00000014641
- ARC105 [default]: symbol species_95; initial 0; Ensembl ENSG00000099917. activator recruited cofactor (ARC)-mediator activator complex
- species_96 [Nucleus]: initial 0
- ACACA [default]: symbol species_97; initial 0; Ensembl ENSG00000278540
- SEC24A [default]: symbol species_98; initial 0; Ensembl ENSG00000113615
- FDPS [default]: symbol species_99; initial 0; Ensembl ENSG00000160752
- SQLE [default]: symbol species_100; initial 0; Ensembl ENSG00000104549
- SEC24B [default]: symbol species_101; initial 0; Ensembl ENSG00000138802
- c3fb9 [ER]: symbol species_102; initial 0
- d60d9 [ER]: symbol species_103; initial 0
- SAR1A [default]: symbol species_104; initial 0; Ensembl ENSG00000079332
- PRKAG3 [default]: symbol species_105; initial 0; Ensembl ENSG00000115592
- SREBP1a,-c [default]: symbol species_106; initial 0; Ensembl ENSG00000072310
- SEC31A [default]: symbol species_107; initial 0; Ensembl ENSG00000138674
- miRNA33b [Nucleus]: symbol species_108; initial 0; mirbase MI0003646
- c0256 [Golgi ]: symbol species_109; initial 0
- Cofactor [Nucleus]: symbol species_110; initial 0
- INSIG2 [default]: symbol species_111; initial 0; Ensembl ENSG00000125629
- SCAP [default]: symbol species_112; initial 0; Ensembl ENSG00000114650
- SAR1A [default]: symbol species_113; initial 0; Ensembl ENSG00000079332
- SEC13 [default]: symbol species_114; initial 0; Ensembl ENSG00000157020
- NFY [default]: symbol species_115; initial 0; Ensembl ENSG00000001167
- SREBP2 [default]: symbol species_116; initial 0; Ensembl ENSG00000198911
- SEC23A [default]: symbol species_117; initial 0; Ensembl ENSG00000100934
- CYP51A1 [default]: symbol species_118; initial 0; Ensembl ENSG00000001630
- CDK8 [default]: symbol species_119; initial 0; Ensembl ENSG00000132964
- SAR1A [default]: symbol species_120; initial 0; Ensembl ENSG00000079332
- Lipoprotein metabolism [default]: symbol species_121; initial 0
- SREBP1a,-c [default]: symbol species_122; initial 0; Ensembl ENSG00000072310
- UFAs [default]: symbol species_123; initial 0; CHEBI:26208
- LPIN1 [default]: symbol species_124; initial 0; Ensembl ENSG00000134324
- b0c39 [ER]: symbol species_125; initial 0
- PRKAG1 [default]: symbol species_126; initial 0; Ensembl ENSG00000181929
- nSREBP2 [Nucleus]: symbol species_127; initial 0; Ensembl ENSG00000198911
- SCAP [default]: symbol species_128; initial 0; Ensembl ENSG00000114650
- ebb89 [default]: symbol species_129; initial 0
- SREBP1a,-c [default]: symbol species_130; initial 0; Ensembl ENSG00000072310
- SAR1B [default]: symbol species_131; initial 0; Ensembl ENSG00000152700
- SP1 [default]: symbol species_132; initial 0; Ensembl ENSG00000185591
- a5b2d [ER]: symbol species_133; initial 0
- GSK3 [default]: symbol species_134; initial 0; Ensembl ENSG00000105723
- SREBP1a,-c [default]: symbol species_135; initial 0; Ensembl ENSG00000072310
- c92e8 [ER]: symbol species_136; initial 0
- TRC8 [ER]: symbol species_137; initial 0; Ensembl ENSG00000170881
- ad3f2 [default]: symbol species_138; initial 0
- Cholesterol 
synthesis [Nucleus]: symbol species_139; initial 0
- HMGCR [default]: symbol species_140; initial 0; Ensembl ENSG00000113161
- YY1 [default]: symbol species_141; initial 0; Ensembl ENSG00000100811
- SP1 [default]: symbol species_142; initial 0; Ensembl ENSG00000185591
- INSIG1 [default]: symbol species_143; initial 0; Ensembl ENSG00000186480
- CREB [default]: symbol species_144; initial 0; Ensembl ENSG00000118260
- INSIG2 [default]: symbol species_145; initial 0; Ensembl ENSG00000125629
- SIRT1 [Nucleus]: symbol species_146; initial 0; Ensembl ENSG00000096717
- SEC24A [default]: symbol species_147; initial 0; Ensembl ENSG00000113615
- INSIG1 [default]: symbol species_148; initial 0; Ensembl ENSG00000186480
- ARC105 [default]: symbol species_149; initial 0; Ensembl ENSG00000099917. activator recruited cofactor (ARC)-mediator activator complex
- Cholesterol [default]: symbol species_150; initial 0; HMDB HMDB0000067
- SREBP1a,-c [default]: symbol species_151; initial 0; Ensembl ENSG00000072310

Reactions
1. id8a98950f: mTORC1 [default] => LPIN1 [default]
2. id16e66094: AKT [default] => mTORC1 [default]
3. id6b4471ff: Oxysterols [ER] => LXR [Nucleus]
4. id8e1f5e79: ac64b [ER] => bff8c [ER]
5. id478f28df: AKT [default] => GSK3 [default]
6. idf20fd96d: ab072 [ER] => d60d9 [ER]
7. id580dcb78 (biochemical reaction): INSIG1 [Nucleus] => c92e8 [ER]
8. e52a5 (biochemical reaction): INSIG1 [default] (species_143) => species_69 [default]
   stimulator: UFAs [default]
   modifier: Insulin [default]
   catalyst: gp78 [default]
9. id1a728c5d: nSREBP [default] => nSREBP1a,-c [Nucleus]
   stimulator: importin beta [default]
10. id341eda1a (catalysis): Glutamine [default] => SP1 [default] (species_142)
11. id4ce817f8 (biochemical reaction): Cholesterol 
synthesis [Nucleus] => Cholesterol [default]
12. idbde43b8e: SIRT1 [default] => nSREBP [default]
13. id6ba1619b: miRNA33a [default] => Cholesterol 
efflux [default]
14. idb99df251: ATF6 [Nucleus] => nSREBP2 [Nucleus]
15. idc8a242f: d60d9 [ER] => c3fb9 [ER]
   stimulator: Cholesterol [default]
   PMID 15452130, PMID 10889017
16. id5cec2a62 (biochemical reaction): SREBP1a,-c [Nucleus] => ab072 [ER]
   modifier: Glucose [default]
   partial inhibitor: FGF21 [Nucleus]
   stimulators: LXR [Nucleus], SIRT1 [Nucleus]
17. id6bfcac8e: Lipogenic enzymes [Nucleus] <=> e2b93 [default] + Fatty acid 
synthesis [default]
18. cb9ac (biochemical reaction): SRE [Nucleus] => bcef5 [Nucleus]
19. idd1b0017c: bff8c [ER] => b0c39 [ER]
20. id7051bf9d: PI3K [default] => AKT [default]
21. idfc443814 (biochemical reaction): TRC8 [ER] => species_69 [default]
   stimulator: Cholesterol [default]
22. id8a5cf7ed: nSREBP [default] => nSREBP2 [Nucleus]
23. id6c2387e0: miRNA33b [Nucleus] => Fatty acid
degradation [default]
24. id8d590471: RBP4 [Nucleus] => PGC-1beta [default]
25. id3ee1786d (biochemical reaction): Cholesterol 
uptake [default] => Cholesterol [default]
26. id76cbdd98: ab072 [ER] <=> SREBP2 [default] (species_14)
27. idf0337d1d: nSREBP1a,-c [Nucleus] => species_96 [Nucleus]
   stimulators: GSK3 [default], CDK8 [default]
   modifier: LPIN1 [default]
28. idce1805cb (biochemical reaction): COPII coated
 vesicle [default] => c0256 [Golgi ]
29. id227dbe1b (biochemical reaction): Lipoprotein metabolism [default] + ad3f2 [default] => Cholesterol 
uptake [default]
30. id5c6ffdae (biochemical reaction): Cholesterogenic enzymes [default] + a0ec7 [default] => Cholesterol 
synthesis [Nucleus]
31. id6e8c35e8: Insulin [default] => PI3K [default]
32. idc551b7dd (biochemical reaction): INSIG2 [default] (species_111) => c92e8 [ER]
33. idb40b5798: SIRT1 [default] => AMPK [default]
34. id90720e31 (catalysis): Insulin [default] => CDK8 [default]
35. id1c03c153 (biochemical reaction): b0c39 [ER] => COPII coated
 vesicle [default]
   modifier: Glutamine [default]
   stimulator: AKT [default]
36. id6368955c: a6b19 [ER] => b0c39 [ER]
37. id5847a3e0 (biochemical reaction): c0256 [Golgi ] => nSREBP [default]
   modifiers: Glutamine [default], mTORC1 [default]
   catalysts: S2P [Golgi ], S1P [Golgi ]
   partial inhibitors: PUFAs [default], FGF21 [Nucleus]
   PMID 10500120
38. id3becc809 (catalysis): mTORC1 [default] => LXR [Nucleus]
39. id1e5c48e8: d60d9 [ER] => bff8c [ER]
   complete inhibitor: TRC8 [ER]
40. id2ba80bf1: miRNA33b [Nucleus] => Cholesterol 
efflux [default]
41. id15d89788: c92e8 [ER] => c3fb9 [ER]
   stimulator: Oxysterols [ER]
42. id6acaa208: PKA [default] => LXR [Nucleus]
43. idcf65d37: a5b2d [ER] => b0c39 [ER]
44. idabf83eaa: SCAP [ER] => d60d9 [ER]
45. idce7e0003: AMPK [default] => nSREBP [default]